Cnbp (MGI:MGI:88431)
Organism: Mus musculus
Type: Gene Ontology causal activity model

Annotated activities:
- Cnbp acts causally upstream of or within positive regulation of cell population proliferation [direct assay: PMID 12706888]
- Cnbp acts causally upstream of or within positive regulation of transcription by RNA polymerase II [direct assay: PMID 12706888]
Other statements:
- Cnbp (located in cytosol) [direct assay: PMID 7896269]
- Cnbp (located in endoplasmic reticulum) [direct assay: PMID 7896269]
- Cnbp (located in not nucleus) [direct assay: PMID 7896269]
- Cnbp (located in nucleus) [direct assay: PMID 12706888]